Increased, DNA Damage-Repair leads to Activation, Apoptosis signaling
Key event relationship 3594, AOP-Wiki
Upstream event: Increased, DNA Damage-Repair
Downstream event: Activation, Apoptosis signaling

Part of:
- DBDPE-induced DNA strand breaks and LDH activity inhibition leading to population growth rate decline via energy metabolism disrupt and apoptosis (AOP 592)